# ITPR3 mutation
KEGG variant 3710v1, Homo sapiens
Type: Loss of function
Gene: ITPR3  inositol 1,4,5-trisphosphate-gated calcium channel ITPR3

Variations:
- mutations; OmimVar: 147267

Networks:
- Calcium signaling (nt06528)

Diseases:
- Charcot-Marie-Tooth disease (H00264)

References:
- Qu HQ et al. The association between type 1 diabetes and the ITPR3 gene polymorphism due to linkage disequilibrium with HLA class II. Genes Immun 9:264-6 (2008) doi:10.1038/gene.2008.12
- Ronkko J et al. Dominant mutations in ITPR3 cause Charcot-Marie-Tooth disease. Ann Clin Transl Neurol 7:1962-1972 (2020) doi:10.1002/acn3.51190
